Published model iPP668: Butanoate metabolism
Organism: an organism that the file does not name
1 reaction.
The model file names no subsystems; reactions are grouped by the subsystem or pathway that their identifiers have in BiGG, VMH, KEGG or MetaCyc, so a group may be only a fragment of its pathway.

1. HCO3 equilibration reaction (HCO3E), EC 4.2.1.1
   co2 + h2o ⇌ h + hco3  (cytoplasm)